Molecular signaling pathway in PC3 cells
Tumor microenvironment promotes prostate cancer cell dissemination via the Akt/mTOR pathway. Junlin Shi, et al. Oncotarget. 2018 Feb 6;9(10):9206-9218. PMC5823632, F6

. Schema chart of the molecular signaling pathway of biological characteristics changes of PC3 cells in vivo.

Text mining of the figure suggests these Homo sapiens genes: RPS6KB1, RPS6KB2, AKT1, AKT2, AKT3, ITK, SLC22A3, CCL2, FOS, FOSB, JUN, JUNB, JUND, CIAO3, IL6
